MNXR181785: aldehyde dehydrogenase [NAD(P)+]

Reaction: (9Z,12Z)-octadecadienoate (MNXM1108069) + NADPH (MNXM738702) = NADP(+) (MNXM5) + cis-9-octadecenal (MNXM737572) + H2O (WATER)
Not balanced or not checked.
Compounds:
- (9Z,12Z)-octadecadienoate (MNXM1108069; chebi:30245), C18H31O2, charge -1, SMILES CCCCC/C=C\C/C=C\CCCCCCCC(=O)[O-]
- NADPH (MNXM738702; chebi:57783), C21H26N7O17P3, charge -4, SMILES NC(=O)C1=CN([C@@H]2O[C@H](COP(=O)([O-])OP(=O)([O-])OC[C@H]3O[C@@H](N4C=NC5=C4N=CN=C5N)[C@H](OP(=O)([O-])[O-])[C@@H]3O)[C@@H](O)[C@H]2O)C=CC1
- NADP(+) (MNXM5; chebi:58349), C21H25N7O17P3, charge -3, SMILES NC(=O)C1=CC=C[N+]([C@@H]2O[C@H](COP(=O)([O-])OP(=O)([O-])OC[C@H]3O[C@@H](N4C=NC5=C4N=CN=C5N)[C@H](OP(=O)([O-])[O-])[C@@H]3O)[C@@H](O)[C@H]2O)=C1
- cis-9-octadecenal (MNXM737572; metacycM:CPD-12667), C18H34O, charge 0, SMILES CCCCCCCC/C=C\CCCCCCCC=O
- H2O (WATER; mnx:WATER), H2O, charge 0, SMILES [H]O[H]
EC numbers: 1.2.1.5 (aldehyde dehydrogenase [NAD(P)(+)])

The same reaction in each source database:
- ModelSEED rxn36468 (aldehyde dehydrogenase [NAD(P)+]; ALDEHYDE-DEHYDROGENASE-NADORNOP+-RXN.c.metaexp.CPD-12667_LINOLEIC_ACID_NADP_NADPH; ALDH; aldehyde:NAD(P)+ oxidoreductase): H2O + NADP + 9-octadecenal = NADPH + 4 H+ + Linoleate
